MNXR100938: Ketohexokinase (D-tagatose)

Reaction: D-Tagatose 1-phosphate (MNXM11293) + ADP (MNXM40333) = keto-D-tagatose (MNXM1364100) + H(+) (MNXM1) + ATP (MNXM3)
Mass and charge balanced.
Compounds:
- D-Tagatose 1-phosphate (MNXM11293; chebi:170862), C6H13O9P, charge 0, SMILES O=C(COP(=O)(O)O)[C@@H](O)[C@@H](O)[C@H](O)CO
- ADP (MNXM40333; chebi:456216), C10H12N5O10P2, charge -3, SMILES NC1=NC=NC2=C1N=CN2[C@@H]1O[C@H](COP(=O)([O-])OP(=O)([O-])[O-])[C@@H](O)[C@H]1O
- keto-D-tagatose (MNXM1364100; chebi:47693), C6H12O6, charge 0, SMILES O=C(CO)[C@@H](O)[C@@H](O)[C@H](O)CO
- H(+) (MNXM1; mnx:PROTON), H, charge 1, SMILES [H+]
- ATP (MNXM3; chebi:30616), C10H12N5O13P3, charge -4, SMILES NC1=NC=NC2=C1N=CN2[C@@H]1O[C@H](COP(=O)([O-])OP(=O)([O-])OP(=O)([O-])[O-])[C@@H](O)[C@H]1O

The same reaction in each source database:
- BiGG KHK3 (Ketohexokinase (D-tagatose)): ADP C10H12N5O10P2 + H+ + D-Tagatose-1-phosphate = ATP C10H12N5O13P3 + D-Tagatose
